methionine biosynthesis in an organism that the file does not name
Subsystem of OptFlux repository model iSR432, a genome-scale metabolic model of an organism that the file does not name. It holds 7 reactions.

1. homoserineO-succinyltransferase, EC 2.3.1.46
   hom-L + Succinyl-CoA → Coenzyme A + O-Succinyl-L-homoserine  (cytosol)

2. O-succinylhomoserinelyase(H2S), EC 2.5.1.48
   Hydrogen sulfide + O-Succinyl-L-homoserine ⇌ H+ + hcys-L + Succinate  (cytosol)

3. methioninesynthase, EC 2.1.1.13
   5-Methyltetrahydrofolate + hcys-L → H+ + met-L + 5,6,7,8-Tetrahydrofolate  (cytosol)

4. methionineadenosyltransferase, EC 2.5.1.6
   ATP C10H12N5O13P3 + H2O + met-L → S-Adenosyl-L-methionine + Phosphate + Diphosphate  (cytosol)

5. glycineN-methyltransferase, EC 2.1.1.20
   S-Adenosyl-L-methionine + Glycine → S-Adenosyl-L-homocysteine + H+ + Sarcosine C3H7NO2  (cytosol)

6. adenosylhomocysteinase, EC 3.3.1.1
   S-Adenosyl-L-homocysteine + H2O ⇌ Adenosine + hcys-L  (cytosol)

7. homoserinedehydrogenase(NADPH), EC 1.1.1.3
   hom-L + Nicotinamide adenine dinucleotide phosphate ⇌ L-Aspartate 4-semialdehyde + H+ + Nicotinamide adenine dinucleotide phosphate - reduced  (cytosol)